Model for the regulation of mTORC1 signaling in response to glycolytic flux via GAPDH-Rheb interaction
Glycolytic Flux Signals to mTOR through Glyceraldehyde-3-Phosphate Dehydrogenase-Mediated Regulation of Rheb . Mi Nam Lee, et al. Mol Cell Biol. 2009 Jul;29(14):3991-4001. PMC2704738, FIG. 7

Model for the regulation of mTORC1 signaling in response to glycolytic flux via GAPDH-Rheb interaction. GAPDH acts as a glycolytic messenger that senses the glycolytic flow and signals to the mTORC1 pathway by interacting with Rheb. The extracellular glucose sufficiency increases the intracellular glycolytic flux, resulting in the accumulation of Gly-3-P and GAPDH charged with Gly-3-P, the form that is incapable of binding Rheb. Under low-glucose conditions, a decrease in the supply of extracellular glucose may result in the accumulation of GAPDH uncharged with Gly-3-P, which prevents Rheb from binding to mTORC1 and thereby inhibits mTORC1 signaling. TCA, tricarboxylic acid.
